Equation: cholesterol + reduced [NADPH--hemoprotein reductase] + O2 = (24S)-hydroxycholesterol + oxidized [NADPH--hemoprotein reductase] + H2O + H(+)
Left side:
- cholesterol: CHEBI:16113; formula C27H46O, charge 0; SMILES CC(C)CCC[C@@H](C)[C@H]1CC[C@H]2[C@@H]3CC=C4C[C@@H](O)CC[C@]4(C)[C@H]3CC[C@]12C
- reduced [NADPH--hemoprotein reductase]: GENERIC:11964; reactive part FMNH2 (CHEBI:57618)
- O2 [dioxygen]: CHEBI:15379; formula O2, charge 0; SMILES O=O
Right side:
- (24S)-hydroxycholesterol [(24S)-24-hydroxycholesterol]: CHEBI:34310; formula C27H46O2, charge 0; SMILES CC(C)[C@@H](O)CC[C@@H](C)[C@H]1CC[C@H]2[C@@H]3CC=C4C[C@@H](O)CC[C@]4(C)[C@H]3CC[C@]12C
- oxidized [NADPH--hemoprotein reductase]: GENERIC:11965; reactive part FMN (CHEBI:58210)
- H2O [water]: CHEBI:15377; formula H2O, charge 0; SMILES O
- H(+) [hydron]: CHEBI:15378; formula H, charge 1; SMILES [H+]
Reaction SMILES (left to right): [H][C@@]12C/C=C3/C[C@@H](O)CC[C@]3(C)[C@@]1([H])CC[C@@]1(C)[C@@]2([H])CC[C@]1([H])[C@H](C)CCCC(C)C.CC1=C(C)C=C2C(=C1)NC1=C(NC(=O)NC1=O)N2C[C@H](O)[C@H](O)[C@H](O)COP(=O)([O-])[O-].O=O>>[H][C@@]12C/C=C3/C[C@@H](O)CC[C@]3(C)[C@@]1([H])CC[C@@]1(C)[C@@]2([H])CC[C@]1([H])[C@H](C)CC[C@H](O)C(C)C.CC1=C(C)C=C2C(=C1)/N=C1/C(=O)[N-]C(=O)N=C1N2C[C@H](O)[C@H](O)[C@H](O)COP(=O)([O-])[O-].[H]O[H].[H+]
Status: approved, chemically balanced.

Enzymes curated in Swiss-Prot (2 proteins, 2 organisms):
- Homo sapiens (Human): CYP46A1 (Q9Y6A2; physiological direction left-to-right; experimental; PMID:10377398, PMID:14640697, PMID:18621681, PMID:25017465)
- Mus musculus (Mouse): Cyp46a1 (Q9WVK8; physiological direction left-to-right; experimental; PMID:10377398, PMID:28190002)

Literature: PMID:10377398, PMID:18621681, PMID:14640697, PMID:12543708

Enzyme classification: EC 1.14.14.25, cholesterol 24-hydroxylase
Gene Ontology function: GO:0033781 cholesterol 24-hydroxylase activity
Cross-references: MetaCyc 1.14.13.98-RXN; KEGG R07207
Rhea entry RHEA:22716.
